Reaction: ATP + L-Xylulose <-> ADP + L-Xylulose 1-phosphate (SABIO-RK)
Pathways: Metabolic pathways; Pentose and Glucuronate interconversions
KEGG Reaction: R01902